EC 1.13.11.34: arachidonate 5-lipoxygenase (BRENDA) (part 7 of 9)

Hofmann, B.; Barzen, S.; Roedl, C.B.; Kiehl, A.; Borig, J.; Zivkovic, A.; Stark, H.; Schneider, G.; Steinhilber, D. A class of 5-benzylidene-2-phenylthiazolinones with high potency as direct 5-lipoxygenase inhibitors (2011), J. Med. Chem., 54, 1943-1947.
Organisms: Homo sapiens
IC50: 0.0003 mM for (5E)-5-(5-chloro-2-hydroxy-3-methoxybenzylidene)-2-phenyl-1,3-thiazol-4(5H)-one (a cell-free assay utilizing the 100000g supernatant (S100) of human polymorphonuclear leukocytes (PMNL) homogenates is applied, pH and temperature not specified in the publication); 0.0003 mM for (5E)-5-(anthracen-9-ylmethylidene)-2-phenyl-1,3-thiazol-4(5H)-one (a cell-free assay utilizing the 100000g supernatant (S100) of human polymorphonuclear leukocytes (PMNL) homogenates is applied, pH and temperature not specified in the publication); 0.00032 mM for (5E)-5-(4-methoxybenzylidene)-2-(4-methoxyphenyl)-1,3-thiazol-4(5H)-one (a cell-based test system using isolated human polymorphonuclear leukocytes is applied, pH and temperature not specified in the publication); 0.00035 mM for (5E)-5-(3,5-dimethoxybenzylidene)-2-(4-methylphenyl)-1,3-thiazol-4(5H)-one (a cell-based test system using isolated human polymorphonuclear leukocytes is applied, pH and temperature not specified in the publication); 0.00035 mM for (5E)-5-benzylidene-2-(4-methylphenyl)-1,3-thiazol-4(5H)-one (a cell-free assay utilizing the 100000g supernatant (S100) of human polymorphonuclear leukocytes (PMNL) homogenates is applied, pH and temperature not specified in the publication); 0.00038 mM for (5E)-2-(3-acetylphenyl)-5-(4-methoxybenzylidene)-1,3-thiazol-4(5H)-one (a cell-based test system using isolated human polymorphonuclear leukocytes is applied, pH and temperature not specified in the publication); 0.0004 mM for (5E)-2-(4-chlorophenyl)-5-(4-hydroxybenzylidene)-1,3-thiazol-4(5H)-one (a cell-based test system using isolated human polymorphonuclear leukocytes is applied, pH and temperature not specified in the publication); 0.0004 mM for 2-(4-methylphenyl)-5-(2-phenylethenylidene)-1,3-thiazol-4(5H)-one (a cell-based test system using isolated human polymorphonuclear leukocytes is applied, pH and temperature not specified in the publication); 0.0004 mM for (5E)-2-(4-methylphenyl)-5-(3,4,5-trimethoxybenzylidene)-1,3-thiazol-4(5H)-one (a cell-free assay utilizing the 100000g supernatant (S100) of human polymorphonuclear leukocytes (PMNL) homogenates is applied, pH and temperature not specified in the publication); 0.00048 mM for (5E)-5-(2-hydroxy-3-methoxybenzylidene)-2-phenyl-1,3-thiazol-4(5H)-one (a cell-based test system using isolated human polymorphonuclear leukocytes is applied, pH and temperature not specified in the publication); 0.0005 mM for (5E)-5-(4-methoxybenzylidene)-2-phenyl-1,3-thiazol-4(5H)-one (a cell-free assay utilizing the 100000g supernatant (S100) of human polymorphonuclear leukocytes (PMNL) homogenates is applied, pH and temperature not specified in the publication); 0.00053 mM for (5E)-5-(4-methoxybenzylidene)-2-phenyl-1,3-thiazol-4(5H)-one (a cell-based test system using isolated human polymorphonuclear leukocytes is applied, pH and temperature not specified in the publication); 0.00054 mM for (5E)-5-(2-hydroxy-3-methoxybenzylidene)-2-phenyl-1,3-thiazol-4(5H)-one (a cell-free assay utilizing the 100000g supernatant (S100) of human polymorphonuclear leukocytes (PMNL) homogenates is applied, pH and temperature not specified in the publication); 0.00055 mM for (5E)-2-(4-acetylphenyl)-5-(4-methoxybenzylidene)-1,3-thiazol-4(5H)-one (a cell-based test system using isolated human polymorphonuclear leukocytes is applied, pH and temperature not specified in the publication); 0.00058 mM for (5E)-5-(3-chlorobenzylidene)-2-(4-methylphenyl)-1,3-thiazol-4(5H)-one (a cell-based test system using isolated human polymorphonuclear leukocytes is applied, pH and temperature not specified in the publication); 0.00058 mM for methyl (4-[(5E)-5-(4-methoxybenzylidene)-4-oxo-4,5-dihydro-1,3-thiazol-2-yl]phenoxy)acetate (a cell-free assay utilizing the 100000g supernatant (S100) of human polymorphonuclear leukocytes (PMNL) homogenates is applied, pH and temperature not specified in the publication); 0.00063 mM for (5E)-2-(4-aminophenyl)-5-(4-methoxybenzylidene)-1,3-thiazol-4(5H)-one (a cell-free assay utilizing the 100000g supernatant (S100) of human polymorphonuclear leukocytes (PMNL) homogenates is applied, pH and temperature not specified in the publication)
IC50: 0.00065 mM for (5E)-5-(5-chloro-2-hydroxy-3-methoxybenzylidene)-2-phenyl-1,3-thiazol-4(5H)-one (a cell-based test system using isolated human polymorphonuclear leukocytes is applied, pH and temperature not specified in the publication); 0.00065 mM for (5E)-2-(4-hydroxyphenyl)-5-(4-methoxybenzylidene)-1,3-thiazol-4(5H)-one (a cell-free assay utilizing the 100000g supernatant (S100) of human polymorphonuclear leukocytes (PMNL) homogenates is applied, pH and temperature not specified in the publication); 0.00066 mM for (5E)-5-(4-methoxybenzylidene)-2-(4-methylphenyl)-1,3-thiazol-4(5H)-one (a cell-based test system using isolated human polymorphonuclear leukocytes is applied, pH and temperature not specified in the publication); 0.00073 mM for (5E)-5-benzylidene-2-(4-methylphenyl)-1,3-thiazol-4(5H)-one (a cell-based test system using isolated human polymorphonuclear leukocytes is applied, pH and temperature not specified in the publication); 0.0008 mM for (5E)-5-(2-hydroxy-3-methoxybenzylidene)-2-(4-methylphenyl)-1,3-thiazol-4(5H)-one (a cell-based test system using isolated human polymorphonuclear leukocytes is applied, pH and temperature not specified in the publication); 0.00086 mM for methyl (4-[(5E)-5-(4-methoxybenzylidene)-4-oxo-4,5-dihydro-1,3-thiazol-2-yl]phenoxy)acetate (a cell-based test system using isolated human polymorphonuclear leukocytes is applied, pH and temperature not specified in the publication); 0.00091 mM for (5E)-5-(4-tert-butylbenzylidene)-2-phenyl-1,3-thiazol-4(5H)-one (a cell-based test system using isolated human polymorphonuclear leukocytes is applied, pH and temperature not specified in the publication); 0.00098 mM for (5E)-5-(2,4-dimethoxybenzylidene)-2-(4-methylphenyl)-1,3-thiazol-4(5H)-one (a cell-free assay utilizing the 100000g supernatant (S100) of human polymorphonuclear leukocytes (PMNL) homogenates is applied, pH and temperature not specified in the publication); 0.00125 mM for (5E)-5-(3-chloro-5-ethoxy-4-hydroxybenzylidene)-2-(4-methylphenyl)-1,3-thiazol-4(5H)-one (a cell-free assay utilizing the 100000g supernatant (S100) of human polymorphonuclear leukocytes (PMNL) homogenates is applied, pH and temperature not specified in the publication); 0.0013 mM for (5E)-5-(2-hydroxy-3-methoxybenzylidene)-2-(4-methylphenyl)-1,3-thiazol-4(5H)-one (a cell-free assay utilizing the 100000g supernatant (S100) of human polymorphonuclear leukocytes (PMNL) homogenates is applied, pH and temperature not specified in the publication); 0.00169 mM for (5E)-2-(4-hydroxyphenyl)-5-(4-methoxybenzylidene)-1,3-thiazol-4(5H)-one (a cell-based test system using isolated human polymorphonuclear leukocytes is applied, pH and temperature not specified in the publication); 0.00193 mM for (5E)-2-(4-aminophenyl)-5-(4-methoxybenzylidene)-1,3-thiazol-4(5H)-one (a cell-based test system using isolated human polymorphonuclear leukocytes is applied, pH and temperature not specified in the publication); 0.002 mM for (5E)-5-(4-methoxybenzylidene)-2-phenyl-1,3-thiazol-4(5H)-one (a cell-based test system using isolated human polymorphonuclear leukocytes is applied, pH and temperature not specified in the publication); 0.00202 mM for (5E)-5-(2,4-dimethoxybenzylidene)-2-(4-methylphenyl)-1,3-thiazol-4(5H)-one (a cell-based test system using isolated human polymorphonuclear leukocytes is applied, pH and temperature not specified in the publication); 0.00211 mM for (5E)-5-(4-[(methylperoxy)acetyl]benzylidene)-2-(4-methylphenyl)-1,3-thiazol-4(5H)-one (a cell-based test system using isolated human polymorphonuclear leukocytes is applied, pH and temperature not specified in the publication); 0.00245 mM for (5E)-2-(4-methylphenyl)-5-(3,4,5-trimethoxybenzylidene)-1,3-thiazol-4(5H)-one (a cell-based test system using isolated human polymorphonuclear leukocytes is applied, pH and temperature not specified in the publication); 0.0027 mM for (5E)-5-(3-chloro-4-hydroxy-5-methoxybenzylidene)-2-(4-methylphenyl)-1,3-thiazol-4(5H)-one (a cell-free assay utilizing the 100000g supernatant (S100) of human polymorphonuclear leukocytes (PMNL) homogenates is applied, pH and temperature not specified in the publication)
IC50: 0.0029 mM for (5E)-5-(3-chloro-5-ethoxy-4-hydroxybenzylidene)-2-(4-methylphenyl)-1,3-thiazol-4(5H)-one (a cell-based test system using isolated human polymorphonuclear leukocytes is applied, pH and temperature not specified in the publication); 0.003 mM for (5E)-5-(3-chloro-4-hydroxy-5-methoxybenzylidene)-2-phenyl-1,3-thiazol-4(5H)-one (a cell-free assay utilizing the 100000g supernatant (S100) of human polymorphonuclear leukocytes (PMNL) homogenates is applied, pH and temperature not specified in the publication); 0.003 mM for (5E)-5-(4-hydroxy-3-methoxy-5-nitrobenzylidene)-2-phenyl-1,3-thiazol-4(5H)-one (a cell-free assay utilizing the 100000g supernatant (S100) of human polymorphonuclear leukocytes (PMNL) homogenates is applied, pH and temperature not specified in the publication); 0.004 mM for (5E)-5-(anthracen-9-ylmethylidene)-2-phenyl-1,3-thiazol-4(5H)-one (a cell-based test system using isolated human polymorphonuclear leukocytes is applied, pH and temperature not specified in the publication); 0.004 mM for (5E)-5-(4-methoxybenzylidene)-2-(4-methoxyphenyl)-1,3-thiazol-4(5H)-one (a cell-free assay utilizing the 100000g supernatant (S100) of human polymorphonuclear leukocytes (PMNL) homogenates is applied, pH and temperature not specified in the publication); 0.0044 mM for (5E)-5-(4-hydroxy-3-methoxy-5-nitrobenzylidene)-2-phenyl-1,3-thiazol-4(5H)-one (a cell-based test system using isolated human polymorphonuclear leukocytes is applied, pH and temperature not specified in the publication); 0.0095 mM for (5E)-5-(3-chloro-4-hydroxy-5-methoxybenzylidene)-2-phenyl-1,3-thiazol-4(5H)-one (a cell-based test system using isolated human polymorphonuclear leukocytes is applied, pH and temperature not specified in the publication); 0.01 mM for (5E)-5-(3-chloro-4-hydroxy-5-methoxybenzylidene)-2-(4-methylphenyl)-1,3-thiazol-4(5H)-one (a cell-based test system using isolated human polymorphonuclear leukocytes is applied, pH and temperature not specified in the publication); 0.012 mM for (5Z)-2-(cyclohexylamino)-5-(4-propoxybenzylidene)-1,3-thiazol-4(5H)-one (a cell-based test system using isolated human polymorphonuclear leukocytes is applied, pH and temperature not specified in the publication); 0.014 mM for (5Z)-2-(cyclohexylamino)-5-(4-propoxybenzylidene)-1,3-thiazol-4(5H)-one (a cell-free assay utilizing the 100000g supernatant (S100) of human polymorphonuclear leukocytes (PMNL) homogenates is applied, pH and temperature not specified in the publication); 0.02 mM for (5E)-5-[4-(dimethylamino)benzylidene]-2-(piperidin-1-yl)-1,3-thiazol-4(5H)-one (a cell-based test system using isolated human polymorphonuclear leukocytes is applied, pH and temperature not specified in the publication); 0.03 mM for (2E,5E)-5-[(2E)-3-(furan-2-yl)prop-2-en-1-ylidene]-3-phenyl-2-(phenylimino)-1,3-thiazolidin-4-one (a cell-based test system using isolated human polymorphonuclear leukocytes is applied, pH and temperature not specified in the publication); 0.03 mM for (5Z)-5-(4-methoxybenzylidene)-2-(pyrrolidin-1-yl)-1,3-thiazol-4(5H)-one (a cell-based test system using isolated human polymorphonuclear leukocytes is applied, pH and temperature not specified in the publication); 0.03 mM for (5Z)-5-(4-methylbenzylidene)-2-(naphthalen-2-ylamino)-1,3-thiazol-4(5H)-one (a cell-based test system using isolated human polymorphonuclear leukocytes is applied, pH and temperature not specified in the publication); 0.03 mM for (5Z)-5-benzylidene-2-(phenylamino)-1,3-thiazol-4(5H)-one (a cell-based test system using isolated human polymorphonuclear leukocytes is applied, pH and temperature not specified in the publication); 0.03 mM for (2E,5E)-5-[(2E)-3-(furan-2-yl)prop-2-en-1-ylidene]-3-phenyl-2-(phenylimino)-1,3-thiazolidin-4-one (a cell-free assay utilizing the 100000g supernatant (S100) of human polymorphonuclear leukocytes (PMNL) homogenates is applied, pH and temperature not specified in the publication); 0.03 mM for (5E)-5-[4-(dimethylamino)benzylidene]-2-(piperidin-1-yl)-1,3-thiazol-4(5H)-one (a cell-free assay utilizing the 100000g supernatant (S100) of human polymorphonuclear leukocytes (PMNL) homogenates is applied, pH and temperature not specified in the publication)
IC50: 0.03 mM for (5Z)-5-(4-methoxybenzylidene)-2-(pyrrolidin-1-yl)-1,3-thiazol-4(5H)-one (a cell-free assay utilizing the 100000g supernatant (S100) of human polymorphonuclear leukocytes (PMNL) homogenates is applied, pH and temperature not specified in the publication); 0.03 mM for (5Z)-5-(4-methylbenzylidene)-2-(naphthalen-2-ylamino)-1,3-thiazol-4(5H)-one (a cell-free assay utilizing the 100000g supernatant (S100) of human polymorphonuclear leukocytes (PMNL) homogenates is applied, pH and temperature not specified in the publication); 0.03 mM for (5Z)-5-benzylidene-2-(phenylamino)-1,3-thiazol-4(5H)-one (a cell-free assay utilizing the 100000g supernatant (S100) of human polymorphonuclear leukocytes (PMNL) homogenates is applied, pH and temperature not specified in the publication)
Names used: 5-lipoxygenase; 5-LO

Khairullina, V.; Taipov, I.; Gerchikov, A.; Zarudii, F. Structure-activity relationship in a series of natural and synthetic inhibitors of 5-lipoxygenase catalytic activity (2012), Pharm. Chem. J., 46, 553-564.
Organisms: Rattus norvegicus
Inhibitors (-): (10E,12E)-octadeca-10,12-dien-8-ynoic acid; (11E)-octadec-11-en-9-ynoic acid; (1E)-1-((1-[(1Z)-prop-1-en-1-yldisulfanyl]propyl)sulfinyl)prop-1-ene; (2E)-3-(3,4-dihydroxyphenyl)prop-2-enoic acid; ([3-chloro-5-(2,3-dihydro-1H-inden-4-ylamino)phenyl]sulfanyl)acetic acid; 1,4a-dimethyl-7-(propan-2-yl)-1-(prop-1-en-2-yl)-1,2,3,4,4a,4b,5,6,10,10a-decahydrophenanthrene (non-preferred name); 1-(3,4-difluorophenyl)-1,2,4-triazinan-3-one; 1-(3-bromophenyl)-1,2,4-triazinan-3-one; 1-(3-chlorophenyl)-1,2,4-triazinan-3-one; 1-(3-ethylphenyl)-1,2,4-triazinan-3-one; 1-(3-hydroxyphenyl)-3-[4-(methylsulfonyl)phenyl]prop-2-yn-1-one; 1-(6-methylpyridin-2-yl)-1,2,4-triazinan-3-one; 1-hydroxy-1-[1-(5-methoxy-1-methyl-1H-indol-2-yl)ethyl]urea; 1-phenyl-5-(propan-2-yl)-1,2,4-triazinan-3-one; 1-[1-(6-tert-butyl-1-benzothiophen-2-yl)ethyl]-1-hydroxyurea; 1-[3-(benzyloxy)phenyl]-1,2,4-triazinan-3-one; 1-[4-([3-fluoro-5-[4-(methylsulfinyl)tetrahydro-2H-pyran-4-yl]phenoxy]methyl)phenyl]-2-methyl-1H-imidazole; 1-[4-([3-fluoro-5-[4-(methylsulfonyl)tetrahydro-2H-pyran-4-yl]phenoxy]methyl)phenyl]-2-methyl-1H-imidazole; 2-(2,4-dihydroxyphenyl)-8,8-dimethyl-3-(3-methylbut-2-en-1-yl)-4H,8H-pyrano[2,3-f]chromen-4-one; 2-(2-[ethyl(hydroxy)amino]ethyl)dibenzo[b,e]oxepin-11(6H)-one; 2-(3,4,5-trihydroxyphenyl)-3,4-dihydro-2H-chromene-3,5,7-triol; 2-(3,4-dihydroxyphenyl)-3,4-dihydro-2H-chromene-3,5,7-triol; 2-(3,4-dihydroxyphenyl)-3,5,7-trihydroxy-4H-chromen-4-one; 2-(3-methylbut-2-en-1-yl)-6H-[1]benzofuro[3,2-c]chromene-3,6,9-triol; 2-(3-[hydroxy(methyl)amino]propyl)dibenzo[b,e]oxepin-11(6H)-one; 3-(2-(2-[(4-chlorophenyl)sulfanyl]ethoxy)-3-methoxy-5-[5-(3,4,5-trimethoxyphenyl)tetrahydrofuran-2-yl]benzyl)-1-hydroxy-1-methylurea; 3-(4,5-dihydroxy-2-methyl-9,10-dioxo-4a,9,9a,10-tetrahydroanthracen-1-yl)-2-hydroxy-4,6-dimethoxybenzoic acid; 3-ethoxy-11-oxours-12-en-23-oic acid; 3-[4-(methylsulfonyl)phenyl]-1-[4-(propan-2-yl)phenyl]prop-2-yn-1-one; 3-[5-[(2E)-3,7-dimethylocta-2,6-dien-1-yl]-2,4-dihydroxyphenyl]-5,7-dihydroxy-2,3-dihydro-4H-chromen-4-one; 4,9-dimethoxy-3-methyl-9,10-dihydrophenanthrene-2,7-diol; 4-(3-fluoro-5-[[4-(2-methyl-1H-imidazol-1-yl)benzyl]oxy]phenyl)-N-methyltetrahydro-2H-pyran-4-carboxamide; 4-(3-fluoro-5-[[4-(2-methyl-1H-imidazol-1-yl)benzyl]oxy]phenyl)tetrahydro-2H-pyran-4-ol; 4-(3-fluoro-5[[4-(2-methyl-1H-imidazol-1-yl)benzyl]oxy]phenyl)tetrahydro-2H-pyran-4-carboxylic acid; 4-(6-methoxynaphthalen-2-yl)butan-2-one; 4-(acetyloxy)-2-[4-(acetyloxy)-6-methylhept-5-en-2-yl]cyclohexyl (2Z)-2-methylbut-2-enoate; 4-(furan-3-yl)-7-[[2-(tetrahydro-2H-pyran-4-yl)pyridin-4-yl]methoxy]naphthalene-2-carbonitrile; 4-(furan-3-yl)-7-[[7-(tetrahydro-2H-pyran-4-yl)-1,2,3,4-tetrahydroquinolin-2-yl]oxy]naphthalene-2-carbonitrile; 5,5'-di(prop-2-en-1-yl)biphenyl-2,2'-diol; 5,5-dimethyl-1-phenyl-1,2,4-triazinan-3-one; 5-(4-fluorophenyl)-1-[4-(methylsulfonyl)phenyl]-3-(trifluoromethyl)-1H-pyrazole; 5-butyl-1-phenyl-1,2,4-triazinan-3-one; 5-ethyl-1-phenyl-1,2,4-triazinan-3-one; 5-[(E)-2-(4-hydroxyphenyl)ethenyl]benzene-1,3-diol; 7,8-dihydroxy-2H-chromen-2-one; N-hydroxy-N-[(2E)-3-(3-phenoxyphenyl)prop-2-en-1-yl]acetamide; N-hydroxy-N-[1-(1-methyl-1H-indol-2-yl)ethyl]acetamide
IC50: 0.000195 mM for 1-[4-([3-fluoro-5-[4-(methylsulfonyl)tetrahydro-2H-pyran-4-yl]phenoxy]methyl)phenyl]-2-methyl-1H-imidazole (pH and temperature not specified in the publication); 0.00034 mM for 1-[4-([3-fluoro-5-[4-(methylsulfinyl)tetrahydro-2H-pyran-4-yl]phenoxy]methyl)phenyl]-2-methyl-1H-imidazole (pH and temperature not specified in the publication); 0.0005 mM for (1E)-1-((1-[(1Z)-prop-1-en-1-yldisulfanyl]propyl)sulfinyl)prop-1-ene (pH and temperature not specified in the publication); 0.0005 mM for 3-[5-[(2E)-3,7-dimethylocta-2,6-dien-1-yl]-2,4-dihydroxyphenyl]-5,7-dihydroxy-2,3-dihydro-4H-chromen-4-one (pH and temperature not specified in the publication); 0.00054 mM for 4-(3-fluoro-5[[4-(2-methyl-1H-imidazol-1-yl)benzyl]oxy]phenyl)tetrahydro-2H-pyran-4-carboxylic acid (pH and temperature not specified in the publication); 0.0006 mM for 4-(3-fluoro-5-[[4-(2-methyl-1H-imidazol-1-yl)benzyl]oxy]phenyl)tetrahydro-2H-pyran-4-ol (pH and temperature not specified in the publication); 0.00119 mM for N-hydroxy-N-[1-(1-methyl-1H-indol-2-yl)ethyl]acetamide (pH and temperature not specified in the publication); 0.00137 mM for 5-[(E)-2-(4-hydroxyphenyl)ethenyl]benzene-1,3-diol (pH and temperature not specified in the publication); 0.0015 mM for 3-ethoxy-11-oxours-12-en-23-oic acid (pH and temperature not specified in the publication); 0.002 mM for 5,5'-di(prop-2-en-1-yl)biphenyl-2,2'-diol (pH and temperature not specified in the publication); 0.0021 mM for 1-(3-bromophenyl)-1,2,4-triazinan-3-one (pH and temperature not specified in the publication); 0.0028 mM for 1-(3,4-difluorophenyl)-1,2,4-triazinan-3-one (pH and temperature not specified in the publication); 0.003 mM for (2E)-3-(3,4-dihydroxyphenyl)prop-2-enoic acid (pH and temperature not specified in the publication); 0.003 mM for 4-(6-methoxynaphthalen-2-yl)butan-2-one (value above, pH and temperature not specified in the publication); 0.003 mM for 5-(4-fluorophenyl)-1-[4-(methylsulfonyl)phenyl]-3-(trifluoromethyl)-1H-pyrazole (value above, pH and temperature not specified in the publication); 0.0032 mM for 2-(3,4-dihydroxyphenyl)-3,5,7-trihydroxy-4H-chromen-4-one (pH and temperature not specified in the publication); 0.0035 mM for 1-(3-chlorophenyl)-1,2,4-triazinan-3-one (pH and temperature not specified in the publication); 0.0036 mM for 2-(3-methylbut-2-en-1-yl)-6H-[1]benzofuro[3,2-c]chromene-3,6,9-triol (pH and temperature not specified in the publication); 0.0038 mM for 1-hydroxy-1-[1-(5-methoxy-1-methyl-1H-indol-2-yl)ethyl]urea (pH and temperature not specified in the publication); 0.0038 mM for 4-(furan-3-yl)-7-[[7-(tetrahydro-2H-pyran-4-yl)-1,2,3,4-tetrahydroquinolin-2-yl]oxy]naphthalene-2-carbonitrile (pH and temperature not specified in the publication); 0.0039 mM for ([3-chloro-5-(2,3-dihydro-1H-inden-4-ylamino)phenyl]sulfanyl)acetic acid (pH and temperature not specified in the publication); 0.0039 mM for 1-(6-methylpyridin-2-yl)-1,2,4-triazinan-3-one (pH and temperature not specified in the publication); 0.0039 mM for 1-phenyl-5-(propan-2-yl)-1,2,4-triazinan-3-one (pH and temperature not specified in the publication); 0.0042 mM for 3-(4,5-dihydroxy-2-methyl-9,10-dioxo-4a,9,9a,10-tetrahydroanthracen-1-yl)-2-hydroxy-4,6-dimethoxybenzoic acid (pH and temperature not specified in the publication); 0.0048 mM for 5,5-dimethyl-1-phenyl-1,2,4-triazinan-3-one (pH and temperature not specified in the publication); 0.0049 mM for 1-[3-(benzyloxy)phenyl]-1,2,4-triazinan-3-one (pH and temperature not specified in the publication); 0.0049 mM for 2-(3-[hydroxy(methyl)amino]propyl)dibenzo[b,e]oxepin-11(6H)-one (pH and temperature not specified in the publication); 0.005 mM for (10E,12E)-octadeca-10,12-dien-8-ynoic acid (pH and temperature not specified in the publication); 0.0055 mM for 2-(2-[ethyl(hydroxy)amino]ethyl)dibenzo[b,e]oxepin-11(6H)-one (pH and temperature not specified in the publication); 0.0055 mM for 4-(furan-3-yl)-7-[[2-(tetrahydro-2H-pyran-4-yl)pyridin-4-yl]methoxy]naphthalene-2-carbonitrile (pH and temperature not specified in the publication)
IC50: 0.0056 mM for 1-[1-(6-tert-butyl-1-benzothiophen-2-yl)ethyl]-1-hydroxyurea (pH and temperature not specified in the publication); 0.006 mM for 5-ethyl-1-phenyl-1,2,4-triazinan-3-one (pH and temperature not specified in the publication); 0.0066 mM for 1-(3-ethylphenyl)-1,2,4-triazinan-3-one (pH and temperature not specified in the publication); 0.0068 mM for 4-(3-fluoro-5-[[4-(2-methyl-1H-imidazol-1-yl)benzyl]oxy]phenyl)-N-methyltetrahydro-2H-pyran-4-carboxamide (pH and temperature not specified in the publication); 0.0069 mM for 7,8-dihydroxy-2H-chromen-2-one (pH and temperature not specified in the publication); 0.0077 mM for 4-(acetyloxy)-2-[4-(acetyloxy)-6-methylhept-5-en-2-yl]cyclohexyl (2Z)-2-methylbut-2-enoate (pH and temperature not specified in the publication); 0.0084 mM for 5-butyl-1-phenyl-1,2,4-triazinan-3-one (pH and temperature not specified in the publication); 0.0085 mM for 4,9-dimethoxy-3-methyl-9,10-dihydrophenanthrene-2,7-diol (pH and temperature not specified in the publication); 0.01 mM for 3-(2-(2-[(4-chlorophenyl)sulfanyl]ethoxy)-3-methoxy-5-[5-(3,4,5-trimethoxyphenyl)tetrahydrofuran-2-yl]benzyl)-1-hydroxy-1-methylurea (pH and temperature not specified in the publication); 0.02-2 mM for 2-(3,4-dihydroxyphenyl)-3,4-dihydro-2H-chromene-3,5,7-triol (pH and temperature not specified in the publication); 0.029 mM for 1,4a-dimethyl-7-(propan-2-yl)-1-(prop-1-en-2-yl)-1,2,3,4,4a,4b,5,6,10,10a-decahydrophenanthrene (non-preferred name) (pH and temperature not specified in the publication); 0.03 mM for 2-(3,4,5-trihydroxyphenyl)-3,4-dihydro-2H-chromene-3,5,7-triol (pH and temperature not specified in the publication); 0.06 mM for (11E)-octadec-11-en-9-ynoic acid (pH and temperature not specified in the publication); 0.1 mM for 2-(2,4-dihydroxyphenyl)-8,8-dimethyl-3-(3-methylbut-2-en-1-yl)-4H,8H-pyrano[2,3-f]chromen-4-one (pH and temperature not specified in the publication); 0.15 mM for N-hydroxy-N-[(2E)-3-(3-phenoxyphenyl)prop-2-en-1-yl]acetamide (pH and temperature not specified in the publication); 0.3 mM for 1-(3-hydroxyphenyl)-3-[4-(methylsulfonyl)phenyl]prop-2-yn-1-one (pH and temperature not specified in the publication); 0.32 mM for 3-[4-(methylsulfonyl)phenyl]-1-[4-(propan-2-yl)phenyl]prop-2-yn-1-one (pH and temperature not specified in the publication)
Source tissue: leukemia cell
Names used: 5-LOX

Kretschmer, S.B.M; Woltersdorf, S.; Vogt, D.; Lillich, F.F.; Ruehl, M.; Karas, M.; Maucher, I.V.; Roos, J.; Haefner, A.-K.; Kaiser, A.; Wurglics, M.; Schubert-Zsilavecz, M.; Angioni, C.; Geisslinger, G.; Stark, H.; Steinhilber, D.; Hofmann, B. Characterization of the molecular mechanism of 5-lipoxygenase inhibition by 2-aminothiazoles (2017), Biochem. Pharmacol., 123, 52-62 .
Organisms: Homo sapiens
Protein: ALOX5 (P09917)
Natural substrates and products: arachidonate + O2 -> (5S,6S,7E,9E,11Z,14Z)-5,6-epoxyicosa-7,9,11,14-tetraenoate + H2O
Metals and ions: Fe2+ (required, iron reduction from Fe3+ to Fe2+ during catalyis)
Inhibitors (-): 4-(4-(4-chlorophenyl)thiazol-2-ylimino)cyclohexa-2,5-dienone (ST-1905); 4-[(4-cyclohexyl-5-methyl-1,3-thiazol-2-yl)amino]-2,6-dimethylphenol (lead compound, in vitro pharmacokinetic profile, shows no cytotoxicity, overview); 4-[[4-(2,4-dichlorophenyl)-5-methyl-1,3-thiazol-2-yl]amino]-2,6-dimethylphenol (lead compound, in vitro pharmacokinetic profile, shows no cytotoxicity, overview); 4-[[4-(4-chlorophenyl)-1,3-thiazol-2-yl]amino]phenol; 4-[[4-(4-chlorophenyl)-1,3-thiazol-2-yl]imino]cyclohexa-2,5-dien-1-one; BWA-4C; molecular mechanism of 5-lipoxygenase inhibition by 2-aminothiazoles, overview. ST-1083 and ST-1905, but not the lead compounds, show covalent binding to 5-LO and the potency of ST-1083 and ST-1905, but not of the lead compounds is impaired for 5-LO cysteine mutants. Especially the cysteines 159, 300, 416, and 418, located in the substrate entry channel of 5-LO, are prone to be potential targets for inhibition. The lead compounds show no dependency on thiol level; U73122
IC50: 0.00003 mM for 4-[[4-(4-chlorophenyl)-1,3-thiazol-2-yl]amino]phenol (pH 7.4, 37°C, recombinant enzyme); 0.00004 mM for 4-(4-(4-chlorophenyl)thiazol-2-ylimino)cyclohexa-2,5-dienone (pH 7.4, 37°C, recombinant enzyme)
Function: physiological function (5-lipoxygenase is implicated in the pathogenesis of inflammatory and immune diseases)
Source tissue: Hep-G2 cell; leukocyte (polymorphonuclear); U-937 cell (leukemic monocyte cells)
Variants: C159S (site-directed mutagenesis, the mutant shows altered susceptibillity to 2-aminothiazole inhibitors compared to the wild-type enzyme); C300S (site-directed mutagenesis, the mutant shows altered susceptibillity to 2-aminothiazole inhibitors compared to the wild-type enzyme); C416S (site-directed mutagenesis, the mutant shows altered susceptibillity to 2-aminothiazole inhibitors compared to the wild-type enzyme); C418S (site-directed mutagenesis, the mutant shows altered susceptibillity to 2-aminothiazole inhibitors compared to the wild-type enzyme)
pH optimum: 7.4 (assay at)
Temperature optimum: 37 °C (assay at)
Cloning: recombinant expression of enzyme in Escherichia coli strain BL21(DE3)
Purification: recombinant enzyme from Escherichia coli strain BL21(DE3) by nickel affinity chromatography, and anion exchange chromatography
Names used: 5-lipoxygenase; 5-LO

Khayrullina, V.R.; Taipov, I.A.; Veselovsky, A.V.; Shcherbinin, D.S.; Gerchikov, A.Y. New inhibitors of 5-lipoxygenase catalytic activity based on 2-(3-methylphenyl)propanoic acid and 4-substituted morpholine derivatives (2014), Biochemistry (Moscow), 79, 376-384 .
Organisms: Homo sapiens
Protein: ALOX5 (P09917)
Natural substrates and products: arachidonate + O2 -> (5S,6S,7E,9E,11Z,14Z)-5,6-epoxyicosa-7,9,11,14-tetraenoate + H2O
Metals and ions: Fe2+ (a nonheme Fe2+ ion coordinated by three polar histidines H372, H550, and H367, the carbonyl group of N554, the carboxylic group of the C-terminal I673, and a water moleculein the active site, overview. On interaction with the active site, the ligands replaces the H2O molecule)
Inhibitors (-): (2,4-dihydroxyphenyl)[3-(1-[hydroxy[(3,4,5-trihydroxyphenyl)methyl]amino]ethyl)phenyl]methanone; (2,4-dihydroxyphenyl)[3-(1-[hydroxy[(4-hydroxyphenyl)methyl]amino]ethyl)phenyl]methanone; 2-(3-acetylphenyl)propanoic acid; 2-(3-benzoylphenyl)propanoic acid; 2-(3-phenoxyphenyl)propanoic acid; 2-methyl-3-[(morpholine-4-carbonyl)amino]-3-oxopropanoic acid; 2-[3-(2-methylpropanoyl)phenyl]propanoic acid; 2-[3-(morpholine-4-carbonyl)phenyl]propanoic acid; 2-[3-[(4-hydroxyphenyl)carbamoyl]phenyl]propanoic acid; 2-[3-[hydroxy(phenyl)amino]phenyl]propanoic acid; 2-[4'-[(morpholin-4-yl)sulfanyl][1,1'-biphenyl]-3-yl]propanoic acid; 2-[4-(morpholine-4-carbonyl)phenyl]propanoic acid; 3-(1-carboxyethyl)benzoic acid; 4-[(hydroxy[1-[3'-(morpholin-4-yl)[1,1'-biphenyl]-3-yl]ethyl]amino)methyl]phenol; 4-[[hydroxy(2-methyl-1-[3-[(morpholin-4-yl)oxy]phenyl]propyl)amino]methyl]phenol; 5-[[hydroxy(2-methyl-1-[3-[(morpholin-4-yl)oxy]phenyl]propyl)amino]methyl]benzene-1,2,3-triol; arachidonate (substrate inhibition); synthesis and evaluation of inhibitors of 5-lipoxygenase catalytic activity based on 2-(3-methylphenyl)propanoic acid and 4-substituted morpholine derivatives, inhibitor molecular docking in the active site of 5-LOX, overview. 2-(3-benzoylphenyl)propanoic acid is an active component of the nonsteroidal antiinflammatory drug ketoprofen; [3-(1-[hydroxy[(3,4,5-trihydroxyphenyl)methyl]amino]ethyl)phenyl](morpholin-4-yl)methanone; [3-(1-[hydroxy[(4-hydroxyphenyl)methyl]amino]ethyl)phenyl](morpholin-4-yl)methanone; [3-(bromocarbonyl)phenyl](morpholin-4-yl)acetic acid
Ki: 0.00011 mM for 4-[[hydroxy(2-methyl-1-[3-[(morpholin-4-yl)oxy]phenyl]propyl)amino]methyl]phenol (pH and temperature not specified in the publication); 0.00013 mM for 2-[4'-[(morpholin-4-yl)sulfanyl][1,1'-biphenyl]-3-yl]propanoic acid (pH and temperature not specified in the publication); 0.00018 mM for [3-(1-[hydroxy[(4-hydroxyphenyl)methyl]amino]ethyl)phenyl](morpholin-4-yl)methanone (pH and temperature not specified in the publication); 0.00032 mM for 5-[[hydroxy(2-methyl-1-[3-[(morpholin-4-yl)oxy]phenyl]propyl)amino]methyl]benzene-1,2,3-triol (pH and temperature not specified in the publication); 0.00042 mM for 2-[3-[(4-hydroxyphenyl)carbamoyl]phenyl]propanoic acid (pH and temperature not specified in the publication); 0.00059 mM for [3-(1-[hydroxy[(3,4,5-trihydroxyphenyl)methyl]amino]ethyl)phenyl](morpholin-4-yl)methanone (pH and temperature not specified in the publication); 0.00071 mM for (2,4-dihydroxyphenyl)[3-(1-[hydroxy[(3,4,5-trihydroxyphenyl)methyl]amino]ethyl)phenyl]methanone (pH and temperature not specified in the publication); 0.0009 mM for (2,4-dihydroxyphenyl)[3-(1-[hydroxy[(4-hydroxyphenyl)methyl]amino]ethyl)phenyl]methanone (pH and temperature not specified in the publication); 0.00136 mM for 2-(3-benzoylphenyl)propanoic acid (pH and temperature not specified in the publication); 0.00267 mM for 2-(3-phenoxyphenyl)propanoic acid (pH and temperature not specified in the publication); 0.00515 mM for 4-[(hydroxy[1-[3'-(morpholin-4-yl)[1,1'-biphenyl]-3-yl]ethyl]amino)methyl]phenol (pH and temperature not specified in the publication); 0.0057 mM for 2-[3-[hydroxy(phenyl)amino]phenyl]propanoic acid (pH and temperature not specified in the publication); 0.00734 mM for 2-[3-(2-methylpropanoyl)phenyl]propanoic acid (pH and temperature not specified in the publication); 0.00734 mM for 2-[3-(morpholine-4-carbonyl)phenyl]propanoic acid (pH and temperature not specified in the publication); 0.0112 mM for 2-[4-(morpholine-4-carbonyl)phenyl]propanoic acid (pH and temperature not specified in the publication); 0.016 mM for 2-(3-acetylphenyl)propanoic acid (pH and temperature not specified in the publication); 0.0398 mM for arachidonate (pH and temperature not specified in the publication); 0.0398 mM for [3-(bromocarbonyl)phenyl](morpholin-4-yl)acetic acid (pH and temperature not specified in the publication); 0.0455 mM for 2-methyl-3-[(morpholine-4-carbonyl)amino]-3-oxopropanoic acid (pH and temperature not specified in the publication); 0.17 mM for 3-(1-carboxyethyl)benzoic acid (pH and temperature not specified in the publication)
Function: the active site of 5-LOX contains a nonheme Fe2+ ion coordinated by three polar histidines H372, H550, and H367, the carbonyl group of N554, the carboxylic group of the C-terminal I673, and a water molecule, modeling of the active site of 5-LOX. A hydrophobic cleft formed by nonpolar amino acids L414, I415, L368, L607, L420, F421, F177, A424, A410, A603, V604, and P569 can also play an important role in orientation of ligands in the active site of 5-LOX
Names used: 5-lipoxygenase; 5-LOX

Smyrniotis, C.J.; Barbour, S.R.; Xia, Z.; Hixon, M.S.; Holman, T.R. ATP allosterically activates the human 5-lipoxygenase molecular mechanism of arachidonic acid and 5(S)-hydroperoxy-6(E),8(Z),11(Z),14(Z)-eicosatetraenoic acid (2014), Biochemistry, 53, 4407-4419 .
Organisms: Homo sapiens
Protein: ALOX5 (P09917)
Reaction and mechanism: arachidonate + O2 = (6E,8Z,11Z,14Z)-(5S)-5-hydroperoxyicosa-6,8,11,14-tetraenoate (kinetic mechainsm, overview)
Natural substrates and products: (5S,6E,8Z,11Z,14Z)-5-hydroperoxyicosa-6,8,11,14-tetraenoate -> (5S,6S,7E,9E,11Z,14Z)-5,6-epoxyicosa-7,9,11,14-tetraenoate + H2O (epoxidation); arachidonate + O2 -> (5S,6E,8Z,11Z,14Z)-5-hydroperoxyicosa-6,8,11,14-tetraenoate
Substrates and products: arachidonate + O2 -> (5S,6E,8Z,11Z,14Z)-5-hydroperoxyicosa-6,8,11,14-tetraenoate (hydroperoxidation)
Metals and ions: Ca2+ (5-LOX is recruited to the nuclear membrane upon cellular Ca2+ influx. Calcium binds to allosteric sites in the 5-LOX N-terminal polycystin-1/lipoxygenase/alpha-toxin (PLAT) domain, promoting attachment to the membrane via conserved tryptophan residues that embed into the lipid bilayer); Fe2+ (requied for activity)
Activators (+): ATP (activates, hyperbolic kinetic parameters for ATP activation indicate a similar activation for arachidonate and (5S,6E,8Z,11Z,14Z)-5-hydroperoxyicosa-6,8,11,14-tetraenoate. Solvent isotope effect results for both hydroperoxidation and epoxidation indicate that a specific step in the molecular mechanism is changed, possibly because of a lowering of the dependence of the rate-limiting step on hydrogen atom abstraction and an increase in the dependency on hydrogen bond rearrangement. Changes in ATP concentration in the cell can affect the production of 5-LOX products, such as leukotrienes and lipoxins, and thus have wide implications for the regulation of cellular inflammation)
KM: steady-state kinetics and kinetic mechanism, overview. Kinetic parameters for ATP-induced activation of 5-LOX; 0.014 mM for (5S,6E,8Z,11Z,14Z)-5-hydroperoxyicosa-6,8,11,14-tetraenoate (pH 7.5, 21°C, recombinant enzyme); 0.019 mM for arachidonate (pH 7.5, 21°C, recombinant enzyme); 0.019 mM for (5S,6E,8Z,11Z,14Z)-5-hydroperoxyicosa-6,8,11,14-tetraenoate (pH 7.5, 21°C, recombinant enzyme, with 0.2 mM ATP); 0.053 mM for arachidonate (pH 7.5, 21°C, recombinant enzyme, with 0.2 mM ATP)
Function: physiological function (changes in 5-LOX activator ATP concentration in the cell can affect the production of 5-LOX products, such as leukotrienes and lipoxins, and thus have wide implications for the regulation of cellular inflammation. The enzyme is involved in the synthesis of leukotrienes B4 and A4, important metabolites of the regulation of inflammation. 5-LOX catalytic activity is regulated through several mechanisms by the cell. 5-LOX is recruited to the nuclear membrane upon cellular Ca2+ influx. Calcium binds to allosteric sites in the 5-LOX N-terminal polycystin-1/lipoxygenase/alpha-toxin (PLAT) domain, promoting attachment to the membrane via conserved tryptophan residues that embed into the lipid bilayer)
Localisation: membrane (calcium binds to allosteric sites in the 5-LOX N-terminal polycystin-1/lipoxygenase/alpha-toxin (PLAT) domain, promoting attachment to the membrane via conserved tryptophan residues that embed into the lipid bilayer)
pH optimum: 7.5 (assay at)
Temperature optimum: 21 °C (assay at)
Cloning: gene 5-LOX, recombinant expression of the enzyme in Escherichia coli strain BL21(DE3)
Names used: 5-lipoxygenase; 5-LOX